EC 2.4.1.159: flavonol-3-O-glucoside L-rhamnosyltransferase (BRENDA)
Reaction: UDP-beta-L-rhamnose + a flavonol 3-O-beta-D-glucoside = UDP + a flavonol 3-O-[alpha-L-rhamnosyl-(1->6)-beta-D-glucoside]
Class: Transferases > Glycosyltransferases > Hexosyltransferases
Synonyms: rhamnosyltransferase, uridine diphosphorhamnose-flavonol 3-O-glucoside, UDP-rhamnose:flavonol 3-O-glucoside rhamnosyltransferase
MetaCyc pathways: quercetin glycoside biosynthesis (Arabidopsis); rutin biosynthesis
KEGG pathways: Biosynthesis of secondary metabolites; Flavone and flavonol biosynthesis

Protein:
- Arabidopsis thaliana [Jones 2003]
- tulip, cv. Apeldoorn; Tulipa hybrid cultivar [Kleinehollenhorst 1982]

Natural substrates and products:
- UDPrhamnose + flavonol 3-O-glucoside -> UDP + flavonol 3-O-rhamnosylglucoside (involved in flavonoid metabolism, pathway of flavonol 3-O-triglycoside biosynthesis); Tulipa hybrid cultivar [Kleinehollenhorst 1982]

Substrates and products:
- UDP-L-rhamnose + kaempferol -> kaempferol-3-O-rhamnoside + UDP; Arabidopsis thaliana [Jones 2003]
- UDP-L-rhamnose + quercetin -> quercetin-3-O-rhamnoside + UDP; Arabidopsis thaliana [Jones 2003]
- UDPrhamnose + flavonol 3-O-diglycoside -> UDP + flavonol 3-O-triglycoside; Tulipa hybrid cultivar [Kleinehollenhorst 1982]
- UDPrhamnose + flavonol 3-O-glucoside -> UDP + flavonol 3-O-rhamnosylglucoside (acceptor substrates are 3-O-glucosides of quercetin, isorhamnetin or kaempferol, rutin, less efficient acceptors: quercetin 3-O-galactoside or quercetin 3-O-rhamnoside, kaempferol 3-O-rhamnoside or myrecetin 3-O-rhamnoside, no substrates: aglycones; product: i.e. 3-O-rutinosides); Tulipa hybrid cultivar [Kleinehollenhorst 1982]

Metals and ions:
- no activation by Ca2+, NH4+, Mn2+, Cl- or SO42-; Tulipa hybrid cultivar [Kleinehollenhorst 1982]
- Mg2+ (slight stimulation); Tulipa hybrid cultivar [Kleinehollenhorst 1982]

Activators (+):
- no stimulation by sucrose or bovine serum albumin; Tulipa hybrid cultivar [Kleinehollenhorst 1982]
- 2-mercaptoethanol (slight stimulation); Tulipa hybrid cultivar [Kleinehollenhorst 1982]
- dithioerythritol (slight stimulation); Tulipa hybrid cultivar [Kleinehollenhorst 1982]
- glutathione (slight stimulation); Tulipa hybrid cultivar [Kleinehollenhorst 1982]

Inhibitors (-):
- p-chloromercuribenzoate (weak); Tulipa hybrid cultivar [Kleinehollenhorst 1982]

Source tissue:
- anther; Tulipa hybrid cultivar [Kleinehollenhorst 1982]

Molecular weight:
- 40000 Da (gel filtration); Tulipa hybrid cultivar [Kleinehollenhorst 1982]

pH optimum:
- 8.5-9; Tulipa hybrid cultivar [Kleinehollenhorst 1982]

Purification:
- partial; Tulipa hybrid cultivar [Kleinehollenhorst 1982]

References:
[Kleinehollenhorst 1982] Kleinehollenhorst, G.; Behrens, H.; Pegels, G.; Strunk, N.; Wiermann, R. Formation of flavonol 3-O-diglycosides and flavonol 3-O-triglycosides by enzyme extracts from anthers of Tulipa cv apeldoorn - characterization and activity of 3 different O-glycosyltransferases during anther development (1982), Z. Naturforsch. C, 37c, 587-599.
[Jones 2003] Jones, P.; Messner, B.; Nakajima, J.I.; Schaeffner, A.R.; Saito, K. UGT73C6 and UGT78D1, gycosyltransferases involved in flavonol glycoside biosynthesis in Arabidopsis thaliana (2003), J. Biol. Chem., 278, 43910-43918.